A KEGG ortholog group

The ortholog described above: DEAD-box ATP-dependent RNA helicase 33/48
KEGG ortholog K29243
Symbol: RH33_48
EC: 5.6.2.7

[Genes in model organisms]
- Arabidopsis thaliana (thale cress): AT1G63250, AT2G07750
